Adipose-derived stem cell exosomes attenuates myofibroblast transformation via inhibiting autophagy through TGFB/Smad2 axis in oral submucosal fibrosis
Adipose-derived stem cell exosomes attenuates myofibroblast transformation via inhibiting autophagy through TGF-β/Smad2 axis in oral submucosal fibrosis. Jinhao Xu, et al. J Nanobiotechnology. 2024;22(NA). PMC11658435, F7

The potential mechanism of ADSC-Exo regulating myofibroblast transformation in OSF by inhibiting autophagy through TGF-β/Smad2 Axis and MAPK signaling pathway

Possible Homo sapiens genes, matched automatically to the figure's text: SMAD2, SMAD3, SMAD4
